# nasD to nasF operon

Organism: Bacillus subtilis 168
Source: SubtiWiki

Genes in order:
1. nasD (BSU_03300): assimilatory nitrite reductase (subunit)
2. nasE (BSU_03290): assimilatory nitrite reductase (subunit)
3. nasF (BSU_03280): uroporphyrinogen methyltransferase

Repressed by: fur, nsrR
Activated by: resD, tnrA
Sigma factor: sigA
